MNXR144530: reaction in the MetaNetX namespace

Reaction: trans-4-carboxymethylenebut-2-en-4-olide = 2-[(2R)-2-chloro-2,5-dihydro-5-oxofuryl]acetate
Not balanced or not checked.
Compounds:
- trans-4-carboxymethylenebut-2-en-4-olide (MNXM732408; chebi:38107), C6H4O4, charge 0, SMILES O=C(O)/C=C1/C=CC(=O)O1
- 2-[(2R)-2-chloro-2,5-dihydro-5-oxofuryl]acetate (MNXM733093; chebi:85538), C6H4ClO4, charge -1, SMILES O=C([O-])C[C@@]1(Cl)C=CC(=O)O1

The same reaction in each source database:
- ModelSEED rxn03103: 2-Chloro-5-oxo-2,5-dihydrofuran-2-acetate = H+ + 4-Carboxymethylenebut-2-en-4-olide
